MNXR179356: HYDROPEROXIDE-DEHYDRATASE-RXN

Reaction: (9Z,13S)-12,13-epoxyoctadeca-9,11-dienoate = (9Z,11E,13S,14Z)-13-hydroperoxyoctadeca-9,11,14-trienoate
Not balanced or not checked.
Compounds:
- (9Z,13S)-12,13-epoxyoctadeca-9,11-dienoate (MNXM1363999; chebi:57465), C18H29O3, charge -1, SMILES CCCCC[C@@H]1O/C1=C\C=C/CCCCCCCC(=O)[O-]
- (9Z,11E,13S,14Z)-13-hydroperoxyoctadeca-9,11,14-trienoate (MNXM732340; chebi:36435), C18H29O4, charge -1, SMILES CCC/C=C\[C@@H](/C=C/C=C\CCCCCCCC(=O)[O-])OO

The same reaction in each source database:
- ModelSEED rxn30700 (HYDROPEROXIDE-DEHYDRATASE-RXN; reac_429): (9Z,11E,14Z)-(13S)-hydroperoxyoctadeca-(9,11,14)-trienoate = 13(S)-EOD
